Module M66: response to nickel cation
Escherichia coli str. K-12 substr. MG1655, Abasy Atlas

Enriched processes: response to nickel cation (GO:0010045, q = 3.9e-02); nickel cation transmembrane transport (GO:0035444, q = 7.1e-04)
Method: natural decomposition of the regulatory network into locally independent modules

Genes:
- nikA: nickel ABC transporter - periplasmic binding protein
- nikB: nickel ABC transporter - membrane subunit
- nikC: nickel ABC transporter - membrane subunit
- nikD: nickel ABC transporter - ATP binding subunit
- nikE: nickel ABC transporter - ATP binding subunit
- nikR: NikR DNA-binding transcriptional repressor, Ni-binding
